MNXR206881: reaction in the MetaNetX namespace

Reaction: diglyceride (MNXM1560580) + Sm (D18:1/20:1), Sphingomyelin (MNXM1560753) = N-acylsphingosine (MNXM1563937) + Phosphatidylcholine (MNXM1564056)
Not balanced or not checked.
Compounds:
- diglyceride (MNXM1560580; vmhM:dag_hs), C47H68O5, charge 0, SMILES CCC=CCC=CCC=CCC=CCC=CCC=CCCC(=O)OCC(CO)OC(=O)CCC=CCC=CCC=CCC=CCC=CCC=CCC
- Sm (D18:1/20:1), Sphingomyelin (MNXM1560753; vmhM:sphmyln181201_hs), C43H86N2O6P, charge 1, SMILES CCCCCCCCC=CCCCCCCCCCC(O)=NC(COP(=O)(O)OCC[N+](C)(C)C)C(O)C=CCCCCCCCCCCCCC
- N-acylsphingosine (MNXM1563937; vmhM:crm_hs), C19H36NO3*, charge 0, SMILES [*]C(=O)N[C@@H](CO)[C@H](O)/C=C/CCCCCCCCCCCCC
- Phosphatidylcholine (MNXM1564056; vmhM:pchol_hs), C10H18NO8P*2, charge 0, SMILES [*]C(=O)OCC(COP(=O)([O-])OCC[N+](C)(C)C)OC([*])=O

The same reaction in each source database:
- VMH SMS8: Phosphatidylcholine + N-acylsphingosine => diglyceride + Sm (D18:1/20:1), Sphingomyelin
